Tomm7 (MGI:MGI:1913419)
Organism: Mus musculus
Type: Gene Ontology causal activity model

Other statements:
- Tomm7 (located in mitochondrion) [high throughput direct assay: PMID 18614015]